Dietary Fats (part 14 of 22)
Rattus norvegicus, Comparative Toxicogenomics Database, MeSH D004041

- Dietary Fats promotes the reaction [Permethrin results in increased DNA catabolic process, endonucleolytic], in Heart (PMID 34224971)
- bisphenol A promotes the reaction [Dietary Fats results in increased DNA modification], in Kidney (PMID 31489946)
- bisphenol A promotes the reaction [[Dietary Fats results in increased DNA modification] which results in increased abundance of 8-Hydroxy-2'-Deoxyguanosine], in Kidney (PMID 31489946)
- Dietary Fats promotes the reaction [bisphenol A results in increased DNA modification], in Kidney (PMID 31489946)
- Dietary Fats promotes the reaction [[bisphenol A results in increased DNA modification] which results in increased abundance of 8-Hydroxy-2'-Deoxyguanosine], in Kidney (PMID 31489946)
- Dietary Fats results in increased DNA modification, in Kidney (PMID 31489946)
- [Dietary Fats results in increased DNA modification] which results in increased abundance of 8-Hydroxy-2'-Deoxyguanosine, in Kidney (PMID 31489946)
- Resveratrol inhibits the reaction [bisphenol A promotes the reaction [Dietary Fats results in increased DNA modification]], in Kidney (PMID 31489946)
- Resveratrol inhibits the reaction [bisphenol A promotes the reaction [[Dietary Fats results in increased DNA modification] which results in increased abundance of 8-Hydroxy-2'-Deoxyguanosine]], in Kidney (PMID 31489946)
- Resveratrol inhibits the reaction [Dietary Fats promotes the reaction [bisphenol A results in increased DNA modification]], in Kidney (PMID 31489946)
- Resveratrol inhibits the reaction [Dietary Fats promotes the reaction [[bisphenol A results in increased DNA modification] which results in increased abundance of 8-Hydroxy-2'-Deoxyguanosine]], in Kidney (PMID 31489946)
- Canagliflozin inhibits the reaction [[Streptozocin co-treated with Dietary Fats] results in decreased dopamine biosynthetic process], in Brain (PMID 27566243)
- Metformin inhibits the reaction [[Streptozocin co-treated with Dietary Fats] results in decreased dopamine biosynthetic process], in Brain (PMID 27566243)
- [Streptozocin co-treated with Dietary Fats] results in decreased dopamine biosynthetic process, in Brain (PMID 27566243)
- bisacurone inhibits the reaction [[Dietary Sugars co-treated with Dietary Fats co-treated with Streptozocin] affects drinking behavior] (PMID 36510688)
- Canrenoic Acid promotes the reaction [[Diethylnitrosamine co-treated with Dietary Fats] results in decreased drinking behavior] (PMID 30298849)
- [Dietary Fats co-treated with Streptozocin] results in increased drinking behavior (PMID 34470562)
- [Dietary Sugars co-treated with Dietary Fats co-treated with Streptozocin] affects drinking behavior (PMID 36510688)
- [Diethylnitrosamine co-treated with Dietary Fats] results in decreased drinking behavior (PMID 30298849)
- Glyburide inhibits the reaction [[Dietary Sugars co-treated with Dietary Fats co-treated with Streptozocin] affects drinking behavior] (PMID 36510688)
- [Diethylnitrosamine co-treated with Dietary Fats] results in decreased eating behavior (PMID 30298849)
- Dietary Fats results in increased electron transport chain, in Liver, Mitochondria (PMID 22464149)
- Thioctic Acid inhibits the reaction [Dietary Fats results in increased electron transport chain], in Liver, Mitochondria (PMID 22464149)
- [[Air Pollutants results in increased abundance of Ozone] which co-treated with Dietary Fats] affects energy homeostasis (PMID 36412511)
- 7,3'-dihydroxy-4'-methoxyisoflavone inhibits the reaction [[[Dietary Fats co-treated with Streptozocin] affects glomerular basement membrane development] which results in increased extracellular matrix assembly], in Kidney (PMID 31726037)
- [[Dietary Fats co-treated with Streptozocin] affects glomerular basement membrane development] which results in increased extracellular matrix assembly, in Kidney (PMID 31726037)
- [Dietary Fats co-treated with Dimethylnitrosamine] results in increased fat cell differentiation, in Liver (PMID 32833043)
- Dietary Fats results in increased fat cell differentiation, in Body Regions (PMID 26188368)
- [Diethylhexyl Phthalate co-treated with Dietary Fats] results in increased fat cell differentiation, in Body Regions (PMID 26188368)
- GJB1 protein affects the reaction [[Dietary Fats co-treated with Dimethylnitrosamine] results in increased fat cell differentiation], in Liver (PMID 32833043)
- Dietary Fats results in increased fat cell proliferation, in Bone Marrow, Adipocytes (PMID 34378824)
- Dietary Fats results in increased fat pad development, in Epididymis (PMID 25849131)
- Dietary Fats results in increased fat pad development, in Intra-Abdominal Fat (PMID 25849131)
- Dietary Fats results in increased fat pad development, in Urogenital System, Intra-Abdominal Fat (PMID 32450208)
- Catechin inhibits the reaction [Dietary Fats results in increased fatty acid biosynthetic process], in Liver (PMID 23365609)
- [Dietary Fats co-treated with Streptozocin co-treated with Plant Extracts] affects fatty acid biosynthetic process, in Liver (PMID 21439094)
- Dietary Fats results in increased fatty acid biosynthetic process, in Plasma (PMID 22292039)
- Dietary Fats results in increased fatty acid biosynthetic process, in Liver (PMID 22292039)
- Fenofibrate inhibits the reaction [Dietary Fats results in increased fatty acid biosynthetic process], in Plasma (PMID 22292039)
- Fenofibrate inhibits the reaction [Dietary Fats results in increased fatty acid biosynthetic process], in Liver (PMID 22292039)
- mangiferin inhibits the reaction [Dietary Fats results in increased fatty acid biosynthetic process], in Plasma (PMID 22292039)
- mangiferin inhibits the reaction [Dietary Fats results in increased fatty acid biosynthetic process], in Liver (PMID 22292039)
- Plant Extracts inhibits the reaction [Dietary Fats results in increased fatty acid biosynthetic process], in Liver (PMID 23365609)
- Dietary Fats results in decreased fatty acid derivative metabolic process, in Liver, Hepatocytes, Cells, Cultured (PMID 29097212)
- [Dietary Fats results in decreased fatty acid derivative metabolic process] which results in decreased hydrolysis of anandamide, in Liver, Hepatocytes, Cells, Cultured (PMID 29097212)
- [Dietary Fats results in decreased fatty acid derivative metabolic process] which results in decreased hydrolysis of glyceryl 2-arachidonate, in Liver, Hepatocytes, Cells, Cultured (PMID 29097212)
- Dietary Fats analog results in increased fatty acid metabolic process, in Hippocampus (PMID 28528080)
- [Dietary Fats analog results in increased fatty acid metabolic process] which results in decreased abundance of Docosahexaenoic Acids, in Hippocampus (PMID 28528080)
- [Dietary Fats analog results in increased fatty acid metabolic process] which results in increased abundance of Fatty Acids, in Hippocampus (PMID 28528080)
- [Dietary Fats analog results in increased fatty acid metabolic process] which results in increased abundance of Linoleic Acids, in Hippocampus (PMID 28528080)
- [[Dietary Fats co-treated with Fructose] affects fatty acid metabolic process] which results in increased abundance of Fatty Acids, Nonesterified, in Serum (PMID 32547146)
- [Dietary Fats co-treated with Sucrose] affects fatty acid metabolic process, in Serum (PMID 39986364)
- [Dietary Fats co-treated with Sucrose] affects fatty acid metabolic process, in Liver (PMID 39746502)
- [[Dietary Fats co-treated with Sucrose] affects fatty acid metabolic process] which results in increased abundance of Fatty Acids, Nonesterified, in Serum (PMID 39986364)
- [[Dietary Fats co-treated with Sucrose] affects fatty acid metabolic process] which results in increased abundance of Fatty Acids, Nonesterified, in Liver (PMID 39746502)
- Dietary Fats results in increased fatty acid metabolic process, in Liver (PMID 23365609)
- gamma-sitosterol inhibits the reaction [[[Dietary Fats co-treated with Sucrose] affects fatty acid metabolic process] which results in increased abundance of Fatty Acids, Nonesterified], in Serum (PMID 39986364)
- kukoamine B inhibits the reaction [[[Dietary Fats co-treated with Fructose] affects fatty acid metabolic process] which results in increased abundance of Fatty Acids, Nonesterified], in Serum (PMID 32547146)
- Metformin inhibits the reaction [[[Dietary Fats co-treated with Sucrose] affects fatty acid metabolic process] which results in increased abundance of Fatty Acids, Nonesterified], in Serum (PMID 39986364)
- Metformin inhibits the reaction [[[Dietary Fats co-treated with Sucrose] affects fatty acid metabolic process] which results in increased abundance of Fatty Acids, Nonesterified], in Liver (PMID 39746502)
- oxymatrine inhibits the reaction [[[Dietary Fats co-treated with Sucrose] affects fatty acid metabolic process] which results in increased abundance of Fatty Acids, Nonesterified], in Liver (PMID 39746502)
- [Dietary Fats co-treated with Sucrose] results in increased fatty acid synthase activity, in Liver (PMID 39746502)
- [[Dietary Fats co-treated with Sucrose] results in increased fatty acid synthase activity] which results in increased activity of FASN protein, in Liver (PMID 39746502)
- Metformin inhibits the reaction [[Dietary Fats co-treated with Sucrose] results in increased fatty acid synthase activity], in Liver (PMID 39746502)
- Metformin inhibits the reaction [[[Dietary Fats co-treated with Sucrose] results in increased fatty acid synthase activity] which results in increased expression of and results in increased activity of FASN protein], in Liver (PMID 39746502)
- oxymatrine inhibits the reaction [[Dietary Fats co-treated with Sucrose] results in increased fatty acid synthase activity], in Liver (PMID 39746502)
- oxymatrine inhibits the reaction [[[Dietary Fats co-treated with Sucrose] results in increased fatty acid synthase activity] which results in increased activity of FASN protein], in Liver (PMID 39746502)
- [Dietary Fats co-treated with Sucrose] affects fructosamine biosynthetic process, in Serum (PMID 24338341)
- Quercetin affects the reaction [[Dietary Fats co-treated with Sucrose] affects fructosamine biosynthetic process], in Serum (PMID 24338341)
- chebulagic acid inhibits the reaction [[Streptozocin co-treated with Dietary Fats] results in increased fructose 1,6-bisphosphate 1-phosphatase activity], in Liver (PMID 34470562)
- [Dietary Fats co-treated with Streptozocin] results in increased fructose 1,6-bisphosphate 1-phosphatase activity, in Liver (PMID 36169646)
- nerolidol inhibits the reaction [[Dietary Fats co-treated with Streptozocin] results in increased fructose 1,6-bisphosphate 1-phosphatase activity], in Liver (PMID 36169646)
- [Streptozocin co-treated with Dietary Fats] results in increased fructose 1,6-bisphosphate 1-phosphatase activity, in Liver (PMID 34470562)
- [Dietary Fats co-treated with Streptozocin] affects glomerular basement membrane development, in Kidney (PMID 31726037)
- Dietary Fats results in decreased glomerular filtration (PMID 39828067)
- allyl isothiocyanate inhibits the reaction [Dietary Fats results in increased gluconeogenesis], in Serum (PMID 30927557)
- allyl isothiocyanate inhibits the reaction [Streptozocin promotes the reaction [Dietary Fats results in increased gluconeogenesis]], in Serum (PMID 30927557)
- [Dietary Fats co-treated with Sucrose] affects gluconeogenesis, in Serum (PMID 24338341)
- Dietary Fats inhibits the reaction [Glucose results in decreased gluconeogenesis], in Plasma (PMID 29374061)
- Dietary Fats results in increased gluconeogenesis, in Serum (PMID 30927557)
- [Ethanol co-treated with Dietary Fats] affects gluconeogenesis, in Liver (PMID 24275070)
- LDHA protein affects the reaction [LEP protein inhibits the reaction [Dietary Fats inhibits the reaction [Glucose results in decreased gluconeogenesis]]], in Plasma (PMID 29374061)
- LEP protein inhibits the reaction [Dietary Fats inhibits the reaction [Glucose results in decreased gluconeogenesis]], in Plasma (PMID 29374061)
- Oxamic Acid inhibits the reaction [LEP protein inhibits the reaction [Dietary Fats inhibits the reaction [Glucose results in decreased gluconeogenesis]]], in Plasma (PMID 29374061)
- Quercetin affects the reaction [[Dietary Fats co-treated with Sucrose] affects gluconeogenesis], in Serum (PMID 24338341)
- Streptozocin promotes the reaction [Dietary Fats results in increased gluconeogenesis], in Serum (PMID 30927557)
- chebulagic acid inhibits the reaction [[Streptozocin co-treated with Dietary Fats] results in increased glucose-6-phosphatase activity], in Liver (PMID 34470562)
- [Dietary Fats co-treated with Streptozocin] results in increased glucose-6-phosphatase activity, in Liver (PMID 36169646)
- nerolidol inhibits the reaction [[Dietary Fats co-treated with Streptozocin] results in increased glucose-6-phosphatase activity], in Liver (PMID 36169646)
- [Streptozocin co-treated with Dietary Fats] results in increased glucose-6-phosphatase activity, in Liver (PMID 34470562)
- chebulagic acid inhibits the reaction [[Streptozocin co-treated with Dietary Fats] results in decreased glucose-6-phosphate dehydrogenase activity], in Liver (PMID 34470562)
- [Streptozocin co-treated with Dietary Fats] results in decreased glucose-6-phosphate dehydrogenase activity, in Liver (PMID 34470562)
- [Dietary Fats co-treated with Pregnenolone Carbonitrile] results in decreased glucose catabolic process, in Hepatocytes, Cells, Cultured (PMID 26616219)
- Dietary Fats promotes the reaction [Atorvastatin results in decreased glucose catabolic process], in Hepatocytes, Cells, Cultured (PMID 26616219)
- 2,4,6-triphenyl-1,3-dioxane inhibits the reaction [Dietary Fats results in decreased glucose homeostasis], in Blood (PMID 23231652)
- 4-(4,6-diphenyl-1,3-dioxan-2-yl)-N,N-dimethylaniline inhibits the reaction [Dietary Fats results in decreased glucose homeostasis], in Blood (PMID 23231652)
- 6-chloro-2,3,4,9-tetrahydro-1H-carbazole-1-carboxamide inhibits the reaction [Resveratrol inhibits the reaction [Dietary Fats results in decreased glucose homeostasis]], in Duodenum (PMID 25849131)
- 6-chloro-2,3,4,9-tetrahydro-1H-carbazole-1-carboxamide inhibits the reaction [Resveratrol inhibits the reaction [[Dietary Fats results in decreased glucose homeostasis] which results in increased chemical synthesis of Glucose]], in Duodenum (PMID 25849131)
- adenosine-3',5'-cyclic phosphorothioate inhibits the reaction [Resveratrol inhibits the reaction [Dietary Fats results in decreased glucose homeostasis]], in Duodenum (PMID 25849131)
- adenosine-3',5'-cyclic phosphorothioate inhibits the reaction [Resveratrol inhibits the reaction [[Dietary Fats results in decreased glucose homeostasis] which results in increased chemical synthesis of Glucose]], in Duodenum (PMID 25849131)
- Carbamazepine inhibits the reaction [[Dietary Fats co-treated with Streptozocin] results in decreased glucose homeostasis], in Blood (PMID 35786680)
- Carbamazepine inhibits the reaction [[[Dietary Fats co-treated with Streptozocin] results in decreased glucose homeostasis] which results in increased abundance of Blood Glucose], in Blood (PMID 35786680)
- Carnitine inhibits the reaction [[Dietary Fats co-treated with Fructose] results in decreased glucose homeostasis], in Blood (PMID 30256492)
- Carnitine inhibits the reaction [[[Dietary Fats co-treated with Fructose] results in decreased glucose homeostasis] which results in increased abundance of Blood Glucose], in Blood (PMID 30256492)
- cobaltiprotoporphyrin inhibits the reaction [Dietary Fats results in decreased glucose homeostasis], in Serum (PMID 25959017)
- cobaltiprotoporphyrin inhibits the reaction [[Dietary Fats results in decreased glucose homeostasis] which results in increased abundance of Blood Glucose], in Serum (PMID 25959017)
- [Dietary Fats affects glucose homeostasis] which results in increased abundance of Glucose, in Serum (PMID 36412511)
- [Dietary Fats co-treated with Fructose] results in decreased glucose homeostasis, in Blood (PMID 30256492)
- [[Dietary Fats co-treated with Fructose] results in decreased glucose homeostasis] which results in increased abundance of Blood Glucose, in Blood (PMID 30256492)
- [Dietary Fats co-treated with Streptozocin] results in decreased glucose homeostasis, in Blood (PMID 35786680)
- [[Dietary Fats co-treated with Streptozocin] results in decreased glucose homeostasis] which results in increased abundance of Blood Glucose, in Blood (PMID 35786680)
- Dietary Fats inhibits the reaction [INS1 protein results in increased glucose homeostasis], in Plasma (PMID 25849131)
- Dietary Fats promotes the reaction [2,2',4,4'-tetrabromodiphenyl ether results in decreased glucose homeostasis], in Serum (PMID 28300557)
- Dietary Fats promotes the reaction [[2,2',4,4'-tetrabromodiphenyl ether results in decreased glucose homeostasis] which results in increased abundance of Blood Glucose], in Serum (PMID 28300557)
- Dietary Fats promotes the reaction [Streptozocin results in decreased glucose homeostasis], in Blood (PMID 35786680)
- Dietary Fats promotes the reaction [[Streptozocin results in decreased glucose homeostasis] which results in increased abundance of Blood Glucose], in Blood (PMID 35786680)
- Dietary Fats results in decreased glucose homeostasis, in Blood (PMID 23231652)
- Dietary Fats results in decreased glucose homeostasis, in Serum (PMID 25959017, 28300557)
- Dietary Fats results in decreased glucose homeostasis, in Liver (PMID 25849131)
- Dietary Fats results in decreased glucose homeostasis, in Plasma (PMID 27551045, 28946194)
- [Dietary Fats results in decreased glucose homeostasis] which results in increased abundance of Blood Glucose, in Serum (PMID 25959017, 28300557)
- [Dietary Fats results in decreased glucose homeostasis] which results in increased abundance of Blood Glucose, in Plasma (PMID 27551045, 28946194)
- [Dietary Fats results in decreased glucose homeostasis] which results in increased chemical synthesis of Glucose, in Liver (PMID 25849131)
- [Diethylnitrosamine co-treated with Dietary Fats] results in decreased glucose homeostasis, in Serum (PMID 30298849)
- [[Diethylnitrosamine co-treated with Dietary Fats] results in decreased glucose homeostasis] which results in increased abundance of Blood Glucose, in Serum (PMID 30298849)
- Dizocilpine Maleate inhibits the reaction [Resveratrol inhibits the reaction [Dietary Fats results in decreased glucose homeostasis]], in Solitary Nucleus (PMID 25849131)
- Dizocilpine Maleate inhibits the reaction [Resveratrol inhibits the reaction [[Dietary Fats results in decreased glucose homeostasis] which results in increased chemical synthesis of Glucose]], in Solitary Nucleus (PMID 25849131)
- dorsomorphin inhibits the reaction [Resveratrol inhibits the reaction [Dietary Fats results in decreased glucose homeostasis]], in Duodenum (PMID 25849131)
- dorsomorphin inhibits the reaction [Resveratrol inhibits the reaction [[Dietary Fats results in decreased glucose homeostasis] which results in increased chemical synthesis of Glucose]], in Duodenum (PMID 25849131)
- esculetin inhibits the reaction [Dietary Fats results in decreased glucose homeostasis], in Plasma (PMID 28946194)
- esculetin inhibits the reaction [[Dietary Fats results in decreased glucose homeostasis] which results in increased abundance of Blood Glucose], in Plasma (PMID 28946194)
- esculetin inhibits the reaction [[Streptozocin co-treated with Dietary Fats] results in decreased glucose homeostasis], in Plasma (PMID 28946194)
- esculetin inhibits the reaction [[[Streptozocin co-treated with Dietary Fats] results in decreased glucose homeostasis] which results in increased abundance of Blood Glucose], in Plasma (PMID 28946194)
- Fatty Acids, Omega-3 inhibits the reaction [[Dietary Fats co-treated with Fructose] results in decreased glucose homeostasis], in Blood (PMID 30256492)
- Fatty Acids, Omega-3 inhibits the reaction [[[Dietary Fats co-treated with Fructose] results in decreased glucose homeostasis] which results in increased abundance of Blood Glucose], in Blood (PMID 30256492)
- INS1 protein inhibits the reaction [Dietary Fats results in decreased glucose homeostasis], in Hypothalamus (PMID 25849131)
- INS1 protein inhibits the reaction [[Dietary Fats results in decreased glucose homeostasis] which results in increased chemical synthesis of Glucose], in Hypothalamus (PMID 25849131)
- Metformin inhibits the reaction [[Dietary Fats co-treated with Fructose] results in decreased glucose homeostasis], in Blood (PMID 30256492)
- Metformin inhibits the reaction [[[Dietary Fats co-treated with Fructose] results in decreased glucose homeostasis] which results in increased abundance of Blood Glucose], in Blood (PMID 30256492)
- Metformin inhibits the reaction [Dietary Fats results in decreased glucose homeostasis], in Plasma (PMID 27551045)
- Metformin inhibits the reaction [[Dietary Fats results in decreased glucose homeostasis] which results in increased abundance of Blood Glucose], in Plasma (PMID 27551045)
- Resveratrol inhibits the reaction [[Dietary Fats co-treated with Niacinamide co-treated with Streptozocin] results in decreased glucose homeostasis], in Duodenum (PMID 25849131)
- Resveratrol inhibits the reaction [[[Dietary Fats co-treated with Niacinamide co-treated with Streptozocin] results in decreased glucose homeostasis] which results in increased abundance of Blood Glucose], in Duodenum (PMID 25849131)
- Resveratrol inhibits the reaction [[[Dietary Fats co-treated with Niacinamide co-treated with Streptozocin] results in decreased glucose homeostasis] which results in increased chemical synthesis of Glucose], in Duodenum (PMID 25849131)
- Resveratrol inhibits the reaction [Dietary Fats inhibits the reaction [INS1 protein affects glucose homeostasis]], in Duodenum (PMID 25849131)
- Resveratrol inhibits the reaction [Dietary Fats results in decreased glucose homeostasis], in Duodenum (PMID 25849131)
- Resveratrol inhibits the reaction [[Dietary Fats results in decreased glucose homeostasis] which results in increased chemical synthesis of Glucose], in Duodenum (PMID 25849131)
- Resveratrol inhibits the reaction [INS1 protein inhibits the reaction [Dietary Fats results in decreased glucose homeostasis]], in Duodenum (PMID 25849131)
- S961 peptide inhibits the reaction [INS1 protein inhibits the reaction [Dietary Fats results in decreased glucose homeostasis]], in Hypothalamus (PMID 25849131)
- S961 peptide inhibits the reaction [INS1 protein inhibits the reaction [[Dietary Fats results in decreased glucose homeostasis] which results in increased chemical synthesis of Glucose]], in Hypothalamus (PMID 25849131)
- S961 peptide inhibits the reaction [Resveratrol inhibits the reaction [Dietary Fats results in decreased glucose homeostasis]], in Hypothalamus (PMID 25849131)
- S961 peptide inhibits the reaction [Resveratrol inhibits the reaction [[Dietary Fats results in decreased glucose homeostasis] which results in increased chemical synthesis of Glucose]], in Hypothalamus (PMID 25849131)
- SIRT1 protein inhibits the reaction [Dietary Fats results in decreased glucose homeostasis], in Liver (PMID 25849131)
- SIRT1 protein inhibits the reaction [[Dietary Fats results in decreased glucose homeostasis] which results in increased chemical synthesis of Glucose], in Liver (PMID 25849131)
- SIRT1 protein promotes the reaction [Resveratrol inhibits the reaction [Dietary Fats results in decreased glucose homeostasis]], in Duodenum (PMID 25849131)
- SIRT1 protein promotes the reaction [Resveratrol inhibits the reaction [[Dietary Fats results in decreased glucose homeostasis] which results in increased chemical synthesis of Glucose]], in Duodenum (PMID 25849131)
- SRT1720 inhibits the reaction [Dietary Fats results in decreased glucose homeostasis], in Duodenum (PMID 25849131)
- SRT1720 inhibits the reaction [[Dietary Fats results in decreased glucose homeostasis] which results in increased chemical synthesis of Glucose], in Duodenum (PMID 25849131)
- [Streptozocin co-treated with Dietary Fats] results in decreased glucose homeostasis, in Plasma (PMID 28946194)
- [[Streptozocin co-treated with Dietary Fats] results in decreased glucose homeostasis] which results in increased abundance of Blood Glucose, in Plasma (PMID 28946194)
- [Streptozocin co-treated with Niacinamide co-treated with Dietary Fats] results in decreased glucose homeostasis, in Liver (PMID 25849131)
- [[Streptozocin co-treated with Niacinamide co-treated with Dietary Fats] results in decreased glucose homeostasis] which results in increased abundance of Blood Glucose, in Liver (PMID 25849131)
- [[Streptozocin co-treated with Niacinamide co-treated with Dietary Fats] results in decreased glucose homeostasis] which results in increased chemical synthesis of Glucose, in Liver (PMID 25849131)
- Tetracaine inhibits the reaction [Resveratrol inhibits the reaction [Dietary Fats results in decreased glucose homeostasis]], in Duodenum (PMID 25849131)
- Tetracaine inhibits the reaction [Resveratrol inhibits the reaction [[Dietary Fats results in decreased glucose homeostasis] which results in increased chemical synthesis of Glucose]], in Duodenum (PMID 25849131)
- tin protoporphyrin IX inhibits the reaction [cobaltiprotoporphyrin inhibits the reaction [Dietary Fats results in decreased glucose homeostasis]], in Serum (PMID 25959017)
- tin protoporphyrin IX inhibits the reaction [cobaltiprotoporphyrin inhibits the reaction [[Dietary Fats results in decreased glucose homeostasis] which results in increased abundance of Blood Glucose]], in Serum (PMID 25959017)
- 4-(2-methylthiophenyl)-N-(1,2,3,4-tetrahydronaphthalen-1-yl)-1-piperazinehexanamide inhibits the reaction [Dietary Fats promotes the reaction [[Isoproterenol affects glucose metabolic process] which results in increased abundance of Glucose]], in Serum (PMID 32329363)
- [4-(3-(2-propyl-3-hydroxy-4-acetyl)phenoxy)propyloxyphenoxy acetic acid co-treated with Dietary Fats] affects glucose metabolic process, in Serum (PMID 17418807)
- [[4-(3-(2-propyl-3-hydroxy-4-acetyl)phenoxy)propyloxyphenoxy acetic acid co-treated with Dietary Fats] affects glucose metabolic process] which results in increased abundance of Glucose, in Serum (PMID 17418807)
- Atorvastatin inhibits the reaction [Dietary Fats promotes the reaction [[Isoproterenol affects glucose metabolic process] which results in increased abundance of Glucose]], in Serum (PMID 32329363)
- Canagliflozin affects the reaction [[Streptozocin co-treated with Dietary Fats] affects glucose metabolic process], in Blood (PMID 27566243)
- dapagliflozin inhibits the reaction [[[Dietary Fats co-treated with Streptozocin] affects glucose metabolic process] which results in increased abundance of Glucose], in Blood (PMID 34391751)
- Dietary Fats affects glucose metabolic process, in Serum (PMID 17418807, 32329363)
- [Dietary Fats affects glucose metabolic process] which results in increased abundance of Glucose, in Serum (PMID 17418807, 32329363)
- [Dietary Fats co-treated with Streptozocin] affects glucose metabolic process, in Blood (PMID 34391751)
- [[Dietary Fats co-treated with Streptozocin] affects glucose metabolic process] which results in increased abundance of Glucose, in Blood (PMID 34391751)
- Dietary Fats promotes the reaction [[Isoproterenol affects glucose metabolic process] which results in increased abundance of Glucose], in Serum (PMID 32329363)
- Ficusin inhibits the reaction [[Streptozocin co-treated with Dietary Fats] affects glucose metabolic process], in Blood (PMID 27350165)
- Ficusin inhibits the reaction [[Streptozocin co-treated with Dietary Fats] affects glucose metabolic process], in Plasma (PMID 27350165)
- Metformin affects the reaction [[Streptozocin co-treated with Dietary Fats] affects glucose metabolic process], in Blood (PMID 27566243)
- Pioglitazone inhibits the reaction [[Streptozocin co-treated with Dietary Fats] affects glucose metabolic process], in Blood (PMID 27350165)
- Pioglitazone inhibits the reaction [[Streptozocin co-treated with Dietary Fats] affects glucose metabolic process], in Plasma (PMID 27350165)
- SB 269970 affects the reaction [Dietary Fats promotes the reaction [[Isoproterenol affects glucose metabolic process] which results in increased abundance of Glucose]], in Serum (PMID 32329363)
- [SB 269970 co-treated with 4-(2-methylthiophenyl)-N-(1,2,3,4-tetrahydronaphthalen-1-yl)-1-piperazinehexanamide] inhibits the reaction [Dietary Fats promotes the reaction [[Isoproterenol affects glucose metabolic process] which results in increased abundance of Glucose]], in Serum (PMID 32329363)
- [Streptozocin co-treated with Dietary Fats] affects glucose metabolic process, in Blood (PMID 27350165, 27566243)
- [Streptozocin co-treated with Dietary Fats] affects glucose metabolic process, in Plasma (PMID 27350165)
- Dietary Fats inhibits the reaction [INS1 protein results in increased glucose transmembrane transport], in Muscle, Skeletal (PMID 22571876)
- ginsenoside Re inhibits the reaction [Dietary Fats inhibits the reaction [INS1 protein results in increased glucose transmembrane transport]], in Muscle, Skeletal (PMID 22571876)
- 6-chloro-2,3,4,9-tetrahydro-1H-carbazole-1-carboxamide inhibits the reaction [[Dietary Fats affects glutathione biosynthetic process] which results in decreased abundance of Glutathione], in Kidney (PMID 31981641)
- 6-chloro-2,3,4,9-tetrahydro-1H-carbazole-1-carboxamide inhibits the reaction [[Dietary Fats affects glutathione biosynthetic process] which results in increased abundance of Glutathione Disulfide], in Kidney (PMID 31981641)
- APP protein promotes the reaction [Dietary Fats results in decreased glutathione biosynthetic process], in Hippocampus (PMID 29729307)
- Berberine affects the reaction [[Streptozocin co-treated with Dietary Carbohydrates co-treated with Dietary Fats] affects glutathione biosynthetic process], in Serum (PMID 20828602)
